EC 2.1.1.282: tRNAPhe 7-[(3-amino-3-carboxypropyl)-4-demethylwyosine37-N4]-methyltransferase (BRENDA)
Reaction: S-adenosyl-L-methionine + 7-[(3S)-(3-amino-3-carboxypropyl)]-4-demethylwyosine37 in tRNAPhe = S-adenosyl-L-homocysteine + 7-[(3S)-(3-amino-3-carboxypropyl)]wyosine37 in tRNAPhe
Class: Transferases > Transferring one-carbon groups > Methyltransferases
Synonyms: TYW3, YGL050w
MetaCyc pathways: 7-(3-amino-3-carboxypropyl)-wyosine biosynthesis

Protein in Pyrococcus abyssi: taw22 (Q9V2G1) [Urbonavicius 2016, Wang 2017, Wang 2016]
Natural substrates and products in Pyrococcus abyssi: S-adenosyl-L-methionine + 4-demethylwyosine -> S-adenosyl-L-homocysteine + isowyosine [Urbonavicius 2016]; S-adenosyl-L-methionine + 7-aminocarboxypropyl-demethylwyosine -> S-adenosyl-L-homocysteine + wyosine [Urbonavicius 2016]; S-adenosyl-L-methionine + 7-[(3S)-(3-amino-3-carboxypropyl)]-4-demethylwyosine37 in tRNAPhe -> S-adenosyl-L-homocysteine + 7-[(3S)-(3-amino-3-carboxypropyl)]wyosine37 in tRNAPhe [Urbonavicius 2016, Wang 2017, Wang 2016]; bifunctional Trm5a from Pyrococcus abyssi (PaTrm5a) catalyses not only the methylation of N1, but also the further methylation of C7 on 4 demethylwyosine at position 37 to produce isowyosine (EC 2.1.1.228 and EC 2.1.1.282, respectively) [Wang 2017, Wang 2016]
Substrates and products in Pyrococcus abyssi: Pyrococcus abyssi PAB2272 protein displays a dual tRNAPhe:m1G/imG2 methyltransferase activity. Two different types of substrates are used: (1) bulk tRNA, isolated from Salmonella enterica trmDELTA27 mutant containing the unmodified G37 nucleotide leading to the formation of pm1G, and (2) tRNA, which is isolated from the Saccharomes cerevisiae DELTAtyw2 mutant that contains the imG-14 wyosine derivative leading to formation of pimG2pA dinucleotide and to a lesser extent to pm1G, likely resulting from the small amounts of G37-containing tRNAPhe present in the bulk tRNA isolates from the Scetyw2 mutant [Urbonavicius 2016]; S-adenosyl-L-methionine + 4-demethylwyosine -> S-adenosyl-L-homocysteine + isowyosine (i.e. im-G14, activity of EC 2.1.1.282) [Urbonavicius 2016]; S-adenosyl-L-methionine + 7-aminocarboxypropyl-demethylwyosine -> S-adenosyl-L-homocysteine + wyosine (i.e. yW-86, activity of EC 2.1.1.228) [Urbonavicius 2016]; structural basis for substrate recognition, the D1 domain of the enzyme undergoes large conformational changes upon the binding of tRNA., the enzyme recognizes the overall shape of tRNA. PaTrm5a adopts distinct open conformations before and after the binding of tRNA. Enzyme-substrate interactions in the catalytic domain. The anticodon interactions mostly concentrate on the A36-G37-A38 triplet. Proposed reaction mechanism of Trm5a with modified yeast tRNAPhe, overview [Wang 2017]; S-adenosyl-L-methionine + 7-[(3S)-(3-amino-3-carboxypropyl)]-4-demethylwyosine37 in tRNAPhe -> S-adenosyl-L-homocysteine + 7-[(3S)-(3-amino-3-carboxypropyl)]wyosine37 in tRNAPhe (imG-14) [Wang 2017]; substrate-binding modes of PaTrm5a, and recognition of substrate analogues, overview [Wang 2016]
Cofactors in Pyrococcus abyssi: S-adenosyl-L-methionine [Urbonavicius 2016, Wang 2017, Wang 2016]
Metals and ions in Pyrococcus abyssi: Mg2+ (required) [Urbonavicius 2016, Wang 2017, Wang 2016]
Function in Pyrococcus abyssi: evolution (archaeal Trm5a, a member of the archaeal Trm5a/b/c family of enzymes involved in the biosynthesis of the wyosine derivatives, division of the family aTrm5 into three subfamilies aTrm5a (further divided into Taw21 and Taw22 which are monofunctional and bifunctional aTrm5a), aTrm5b, and aTrm5c. While the enzymes belonging to these subfamilies do not significantly differ in their AdoMet-binding site, small differences have been observed within the NPPY motif, which, in certain amino-methyltransferases, is involved in the positioning of the target nitrogen atom. In contrast, the N-terminal sequences of the aforementioned enzymes differ substantially, e.g. a small conservative domain called D1 is present in aTrm5b and aTrm5c but absent in most of the aTrm5a proteins. Evolution of tRNAPhe:imG2 methyltransferases involved in the biosynthesis of wyosine derivatives in Archaea. Amino acid sequence alignment of Trm5a/b/c/ family of proteins. Monofunctional and bifunctional aTrm5a enzymes, overview) [Urbonavicius 2016]; malfunction (substitutions of individual conservative amino acids of Pyrococcus abyssi Taw22 (P260N, E173A, and R174A) have a differential effect on the formation of m1G/imG2, while replacement of R134, F165, E213, and P262 with alanine abolishes the formation of both derivatives of G37) [Urbonavicius 2016]; metabolism (putative enzymatic pathway leading to the formation of wyosine derivatives in Archaea) [Urbonavicius 2016]; physiological function (tricyclic wyosine derivatives are found at position 37 of eukaryotic and archaeal tRNAPhe. In Archaea, the intermediate imG-14 is targeted by three different enzymes that catalyze the formation of yW-86, imG, and imG2. Methyltransferase aTrm5a/Taw22 likely catalyzes two distinct reactions: N1-methylation of guanosine to yield m1G (EC 2.1.1.228), and C7-methylation of imG-14 to yield imG2 (EC 2.1.1.282)) [Urbonavicius 2016]; malfunction (deletion of the D1 domain greatly reduces the affinity and activity of PaTrm5a toward its RNA substrate) [Wang 2017]; structure comparison of the Pyrococcus abyssii Trm5a enzyme structure (PDB ID 5WT1) with the structure of its orthologue Trm5b (MjTrm5b, PDB IDs 2YX1 and 3AY0) from Methanococcus jannaschii, overview [Wang 2017]; physiological function (the methyltransferase Trm5a from Pyrococcus abyssi (PaTrm5a) plays a key role in this hypermodification process in generating m1G37 (EC 2.1.1.228) and imG2 (EC 2.1.1.282), two products of the wyosine biosynthetic pathway, through two methyl transfers to distinct substrates) [Wang 2017]
Function in Pyrococcus abyssi: evolution (during the evolutionary process, some euryarchaeota like Thermococcus and Pyrococcus preserved both the trm5 genes from the crenarchaeal origin as well as the native copy, but others apparently lost the latter. Phylogenetic distribution analyses of trm5 homologues in archaeal genomes allow the identification of three archaeal Trm5 (aTrm5) subfamilies: Trm5a, Trm5b, and Trm5c. Trm5b refers to the native form, while Trm5a refers to the crenarchaeal origin, and Trm5c to other members with divergent Trm5 sequences11. The three Trm5s differ substantially in primary sequences) [Wang 2016]; metabolism (the enzyme is part of the biosynthetic pathway of mimG in Pyrococcus abyssi, overview. In archaea, G37 hypermodification in tRNAPhe leads to wyosine derivatives. They are important in reading-frame maintenance during protein synthesis, while the absence of such modifications results in elevated error rates in +1 frame-shifting. Among the modification products, 7-methylwyosine (mimG) is perhaps the earliest and minimalist version of the wyosine derivatives unique to some archaea, and 4-demethylwyosine (imG-14), isowyosine (imG2) have also been identified as intermediates along the pathway. The first biosynthetic step of mimG is the formation of m1G37, catalysed by the S-adenosine-L-methionine (SAM)-dependent tRNA methyltransferase named Trm5, which belongs to class-I methyltransferases. The second step is the complex radical-mediated formation of imG-14, catalyzed by the radical SAM enzyme Taw1. The Trm5 enzyme from the archaeon Pyrococcus abyssi (PaTrm5a) also catalyzes the methylation of C7 on imG-14 to produce imG2 (EC 2.1.1.282), which is further methylated on the N4 position of the imidazo-purine ring by Taw3 to form mimG) [Wang 2016]; enzyme structure comparisons [Wang 2016]; physiological function (tRNA methyltransferase Trm5 catalyses the transfer of a methyl group from S-adenosyl-L-methionine to G37 in eukaryotes and archaea. The N1-methylated guanosine is the product of the initial step of the wyosine hypermodification, which is essential for the maintenance of the reading frame during translation. As a unique member of this enzyme family, Trm5a from Pyrococcus abyssi (PaTrm5a) catalyses not only the methylation of N1, but also the further methylation of C7 on 4-demethylwyosine at position 37 to produce isowyosine) [Wang 2016]
Variants in Pyrococcus abyssi: E173A (site-directed mutagenesis, the mutant shows 9 and 26% of wild-type activity for imG and imG2 formation, respectively) [Urbonavicius 2016]; E213A (site-directed mutagenesis, inactive mutant) [Urbonavicius 2016]; F165A (site-directed mutagenesis, inactive mutant) [Urbonavicius 2016]; P260N (site-directed mutagenesis, the mutant shows no and 114% of wild-type activity for imG and imG2 formation, respectively) [Urbonavicius 2016]; P262A (site-directed mutagenesis, the mutant shows 5 and 8% of wild-type activity for imG and imG2 formation, respectively) [Urbonavicius 2016]; R134A (site-directed mutagenesis, the mutant shows 2 and 4% of wild-type activity for imG and imG2 formation, respectively) [Urbonavicius 2016]; R174A (site-directed mutagenesis, the mutant shows 8 and 69% of wild-type activity for imG and imG2 formation, respectively) [Urbonavicius 2016]; D243A (site-directed mutagenesis, substrate binding compared to wild-type enzyme) [Wang 2017]; E213A (site-directed mutagenesis, substrate binding compared to wild-type enzyme) [Wang 2017]; H128A (site-directed mutagenesis, substrate binding compared to wild-type enzyme) [Wang 2017]; R133A (site-directed mutagenesis, substrate binding compared to wild-type enzyme) [Wang 2017]; R135A (site-directed mutagenesis, substrate binding compared to wild-type enzyme) [Wang 2017]; R174A (site-directed mutagenesis, substrate binding compared to wild-type enzyme) [Wang 2017]; Y318A (site-directed mutagenesis, substrate binding compared to wild-type enzyme) [Wang 2017]; C301S/C308S/C326S (site-directed mutagenesis) [Wang 2016]; V21C/C301S/C308S/K314C/C326S (site-directed mutagenesis) [Wang 2016]
Subunits in Pyrococcus abyssi: substrate interactions with the catalytic region in the PaTrm5a-tRNAPhe-(imG-14)-SAH ternary complex, overview. In the model, imG-14 is flipped into a hydrophobic pocket formed by Phe165, Phe284, Tyr318, Met170, Tyr197, and the 260PTPK263 fragment [Wang 2017]; x * 38500, recombinant N-terminally His6-tagged enzyme, SDS-PAGE [Wang 2016]; enzyme structure analysis, he 38.5-kDa protein is composed of three domains: D1 (M1-P60), D2 (N70-S162) and D3 (K163-S333) D1 and D2 are connected through an interdomain linker (M61-K69), overview [Wang 2016]
pH optimum in Pyrococcus abyssi: 8 (assay at) [Urbonavicius 2016, Wang 2017]
Temperature optimum in Pyrococcus abyssi: 50 °C (assay at) [Urbonavicius 2016]; 37 °C (assay at) [Wang 2017]
Crystal structure in Pyrococcus abyssi: purified recombinant apo-PaTrm5a and PaTrm5a in complex with tRNAPhe, and PaTrm5a-tRNAPhe (imG-14)-SAH ternary complex, X-ray diffraction structure determination and analysis [Wang 2017]; purified recombinant PaTrm5a in apo form and in complex with various SAM analogues, mixing PaTrm5a with 1.5 mM SAH or SAM at a protein: ligand molar ratio of 1:3, sitting drop vapor diffusion method, mixing 20 mg/ml protein solution in a 1:1 ratio with well solution containing w/v PEG 3350, 100 mM HEPES, pH 7.5, 100 mM Ca(OAc)2 and 100 mM KCl., method optimmization, 25°C, X-ray diffraction structure determination and analysis at 1.76-2.20 A resolution [Wang 2016]
Cloning in Pyrococcus abyssi: recombinant expression of His-tagged wild-type and mutant enzymes [Urbonavicius 2016]; gene trm5a, recombinant expression of wild-type and mutant enzymes [Wang 2017]; gene trm5a, sequence comparisons, recombinant expression of N-terminally His6-tagged wild-type and mutant enzymes in Escherichia coli strain BL21(DE3) [Wang 2016]
Purification in Pyrococcus abyssi: recombinant expression of His-tagged wild-type and mutant enzymes to near homogeneity by 20 min heat treatment at 70°C and 65°C, respectively, followed by affinity chromatography and desalting gel filtration [Urbonavicius 2016]; recombinant wild-type and mutant enzymes [Wang 2017]; recombinant N-terminally His6-tagged wild-type and mutant enzymes from Escherichia coli strain BL21(DE3) by nickel affinity and heparin affinity chromatography, and dialysis [Wang 2016]
Names used in Pyrococcus abyssi: aTrm5a methyltransferase [Urbonavicius 2016]; aTrm5a/Taw22-like enzyme [Urbonavicius 2016]; see also EC 2.1.1.228 [Urbonavicius 2016, Wang 2017, Wang 2016]; PAB2272 [Urbonavicius 2016]; TAW22 [Urbonavicius 2016, Wang 2017, Wang 2016]; Trm5a [Urbonavicius 2016, Wang 2017, Wang 2016]; tRNAPhe:imG2 methyltransferase [Urbonavicius 2016]; PaTrm5a [Wang 2017, Wang 2016]

Protein in Nanoarchaeum equitans: taw22 (Q74NE4) [Urbonavicius 2016]
Natural substrates and products in Nanoarchaeum equitans: S-adenosyl-L-methionine + 4-demethylwyosine -> S-adenosyl-L-homocysteine + isowyosine [Urbonavicius 2016]; S-adenosyl-L-methionine + 7-aminocarboxypropyl-demethylwyosine -> S-adenosyl-L-homocysteine + wyosine [Urbonavicius 2016]; S-adenosyl-L-methionine + 7-[(3S)-(3-amino-3-carboxypropyl)]-4-demethylwyosine37 in tRNAPhe -> S-adenosyl-L-homocysteine + 7-[(3S)-(3-amino-3-carboxypropyl)]wyosine37 in tRNAPhe [Urbonavicius 2016]
Substrates and products in Nanoarchaeum equitans: Nanoarchaeum equitans NEQ228 protein displays a dual tRNAPhe:m1G/imG2 methyltransferase activity. Two different types of substrates are used: (1) bulk tRNA, isolated from Salmonella enterica trmDELTA27 mutant containing the unmodified G37 nucleotide leading to the formation of pm1G, and (2) tRNA, which is isolated from the Saccharomes cerevisiae DELTAtyw2 mutant that contains the imG-14 wyosine derivative leading to formation of pimG2pA dinucleotide and to a lesser extent to pm1G, likely resulting from the small amounts of G37-containing tRNAPhe present in the bulk tRNA isolates from the Scetyw2 mutant [Urbonavicius 2016]; S-adenosyl-L-methionine + 4-demethylwyosine -> S-adenosyl-L-homocysteine + isowyosine (i.e. im-G14, activity of EC 2.1.1.282) [Urbonavicius 2016]; S-adenosyl-L-methionine + 7-aminocarboxypropyl-demethylwyosine -> S-adenosyl-L-homocysteine + wyosine (i.e. yW-86, activity of EC 2.1.1.228) [Urbonavicius 2016]
Cofactors in Nanoarchaeum equitans: S-adenosyl-L-methionine [Urbonavicius 2016]
Metals and ions in Nanoarchaeum equitans: Mg2+ (required) [Urbonavicius 2016]
Function in Nanoarchaeum equitans: evolution (archaeal Trm5a, a member of the archaeal Trm5a/b/c family of enzymes involved in the biosynthesis of the wyosine derivatives, division of the family aTrm5 into three subfamilies aTrm5a (further divided into Taw21 and Taw22 which are monofunctional and bifunctional aTrm5a ), aTrm5b, and aTrm5c. While the enzymes belonging to these subfamilies do not significantly differ in their AdoMet-binding site, small differences have been observed within the NPPY motif, which, in certain amino-methyltransferases, is involved in the positioning of the target nitrogen atom. In contrast, the N-terminal sequences of the aforementioned enzymes differ substantially, e.g. a small conservative domain called D1 is present in aTrm5b and aTrm5c but absent in most of the aTrm5a proteins. Evolution of tRNAPhe:imG2 methyltransferases involved in the biosynthesis of wyosine derivatives in Archaea. Amino acid sequence alignment of Trm5a/b/c/ family of proteins. Monofunctional and bifunctional aTrm5a enzymes, overview) [Urbonavicius 2016]; malfunction (substitutions of individual conservative amino acids of Pyrococcus abyssi Taw22 (P260N, E173A, and R174A) have a differential effect on the formation of m1G/imG2, while replacement of R134, F165, E213, and P262 with alanine abolishes the formation of both derivatives of G37) [Urbonavicius 2016]; metabolism (putative enzymatic pathway leading to the formation of wyosine derivatives in Archaea) [Urbonavicius 2016]; physiological function (tricyclic wyosine derivatives are found at position 37 of eukaryotic and archaeal tRNAPhe. In Archaea, the intermediate imG-14 is targeted by three different enzymes that catalyze the formation of yW-86, imG, and imG2. Methyltransferase aTrm5a/Taw22 likely catalyzes two distinct reactions: N1-methylation of guanosine to yield m1G (EC 2.1.1.228), and C7-methylation of imG-14 to yield imG2 (EC 2.1.1.282)) [Urbonavicius 2016]
pH optimum in Nanoarchaeum equitans: 8 (assay at) [Urbonavicius 2016]
Temperature optimum in Nanoarchaeum equitans: 50 °C (assay at) [Urbonavicius 2016]
Cloning in Nanoarchaeum equitans: recombinant expression of His-tagged enzyme [Urbonavicius 2016]
Purification in Nanoarchaeum equitans: recombinant expression of His-tagged enzyme by affinity chromatography and desalting gel filtration [Urbonavicius 2016]
Names used in Nanoarchaeum equitans: aTrm5a methyltransferase [Urbonavicius 2016]; see also EC 2.1.1.228 [Urbonavicius 2016]; NEQ228 [Urbonavicius 2016]; TAW22 [Urbonavicius 2016]; Trm5a [Urbonavicius 2016]; Trm5a/Taw22-like enzyme [Urbonavicius 2016]; tRNAPhe:imG2 methyltransferase [Urbonavicius 2016]

Protein in Saccharolobus solfataricus: taw21 (Q97W08) (i.e. Sulfolobus solfataricus) [Urbonavicius 2016]
Natural substrates and products in Saccharolobus solfataricus: S-adenosyl-L-methionine + 4-demethylwyosine -> S-adenosyl-L-homocysteine + isowyosine [Urbonavicius 2016]; S-adenosyl-L-methionine + 7-[(3S)-(3-amino-3-carboxypropyl)]-4-demethylwyosine37 in tRNAPhe -> S-adenosyl-L-homocysteine + 7-[(3S)-(3-amino-3-carboxypropyl)]wyosine37 in tRNAPhe [Urbonavicius 2016]
Substrates and products in Saccharolobus solfataricus: Sulfolobus solfataricus SSO2439 protein exhibits a tRNAPhe:imG2, but not tRNAPhe:m1G (EC 2.1.1.228), methyltransferase activity. The enzyme SSO2439 shows incorporation of the [methyl-14C] group into bulk yeast tRNA isolated from Saccharomyces cerevisiae DELTAtyw2 (containing imG-14 in tRNAPhe), but not into that from the Salmonella enterica trmDELTA27 (containing G37) mutant [Urbonavicius 2016]; S-adenosyl-L-methionine + 4-demethylwyosine -> S-adenosyl-L-homocysteine + isowyosine (i.e. im-G14, activity of EC 2.1.1.282) [Urbonavicius 2016]
Cofactors in Saccharolobus solfataricus: S-adenosyl-L-methionine [Urbonavicius 2016]
Metals and ions in Saccharolobus solfataricus: Mg2+ (required) [Urbonavicius 2016]
Function in Saccharolobus solfataricus: evolution (archaeal Trm5a, a member of the archaeal Trm5a/b/c family of enzymes involved in the biosynthesis of the wyosine derivatives, division of the family aTrm5 into three subfamilies aTrm5a (further divided into Taw21 and Taw22 which are monofunctional and bifunctional aTrm5a ), aTrm5b, and aTrm5c. While the enzymes belonging to these subfamilies do not significantly differ in their AdoMet-binding site, small differences have been observed within the NPPY motif, which, in certain amino-methyltransferases, is involved in the positioning of the target nitrogen atom. In contrast, the N-terminal sequences of the aforementioned enzymes differ substantially, e.g. a small conservative domain called D1 is present in aTrm5b and aTrm5c but absent in most of the aTrm5a proteins. Evolution of tRNAPhe:imG2 methyltransferases involved in the biosynthesis of wyosine derivatives in Archaea. Amino acid sequence alignment of Trm5a/b/c/ family of proteins. Monofunctional and bifunctional aTrm5a enzymes, overview. Crenarcheota Saccharolobus solfataricus as well as in other Sulfalobales and Desulfurococcales, two different tRNAPhe methyltransferases are involved in the biosynthesis of mimG, catalyzing the formation of m1G (Trm5c, EC 2.1.1.228) and imG2 (Trm5a, EC 2.1.1.282) at position 37 in tRNAPhe, respectively) [Urbonavicius 2016]; malfunction (substitutions of individual conservative amino acids of Pyrococcus abyssi Taw22 (P260N, E173A, and R174A) have a differential effect on the formation of m1G/imG2, while replacement of R134, F165, E213, and P262 with alanine abolishes the formation of both derivatives of G37) [Urbonavicius 2016]; metabolism (putative enzymatic pathway leading to the formation of wyosine derivatives in Archaea) [Urbonavicius 2016]; physiological function (tricyclic wyosine derivatives are found at position 37 of eukaryotic and archaeal tRNAPhe. In Archaea, the intermediate imG-14 is targeted by three different enzymes that catalyze the formation of yW-86, imG, and imG2. Methyltransferase aTrm5a/Taw22 likely catalyzes two distinct reactions: N1-methylation of guanosine to yield m1G (EC 2.1.1.228), and C7-methylation of imG-14 to yield imG2 (EC 2.1.1.282)) [Urbonavicius 2016]
pH optimum in Saccharolobus solfataricus: 8 (assay at) [Urbonavicius 2016]
Temperature optimum in Saccharolobus solfataricus: 50 °C (assay at) [Urbonavicius 2016]
Cloning in Saccharolobus solfataricus: recombinant expression of His-tagged enzyme [Urbonavicius 2016]
Purification in Saccharolobus solfataricus: recombinant expression of His-tagged enzyme by affinity chromatography and desalting gel filtration [Urbonavicius 2016]
Names used in Saccharolobus solfataricus: aTrm5a methyltransferase [Urbonavicius 2016]; aTrm5a-type enzyme [Urbonavicius 2016]; SSO2439 [Urbonavicius 2016]; Taw21 [Urbonavicius 2016]; tRNAPhe:imG2 methyltransferase [Urbonavicius 2016]

Protein in Saccharomyces cerevisiae: TYW3 (P53177) [Noma 2006]
Natural substrates and products in Saccharomyces cerevisiae: S-adenosyl-L-methionine + 7-[(3S)-(3-amino-3-carboxypropyl)-4-demethyl]wyosine37 in tRNAPhe -> S-adenosyl-L-homocysteine + 7-[(3S)-(3-amino-3-carboxypropyl)-4-methyl]wyosine37 in tRNAPhe (the enzyme is involved in the biosynthesis of the tricyclic base wybutosine) [Noma 2006]
Function in Saccharomyces cerevisiae: malfunction (in DELTATYW3 strain, tRNAPhe has two wybutosine intermediates, 7-(3-amino-3-carboxypropyl)-4-demethylwyosine37 (yW-86) and 4-demethylwyosine37 (yW-14). Recombinant TYW3 clearly methylated 7-(3-amino-3-carboxypropyl)-4-demethylwyosine37 in tRNA to yield 7-(3-amino-3-carboxypropyl)-4-methylwyosine37 in tRNA in S-adenosyl-L-methionine-dependent manner. 4-Demethylwyosine37 is not methylated by TYW3) [Noma 2006]; physiological function (the enzyme is involved in the biosynthesis of the tricyclic base wybutosine) [Noma 2006]
Cloning in Saccharomyces cerevisiae: hexahistidine-tagged enzyme is expressed in Saccharomyces cerevisiae [Noma 2006]
Names used in Saccharomyces cerevisiae: TYW3 [Noma 2006]; YGL050w [Noma 2006]

Protein in Saccharolobus solfataricus ATCC 35092 / Saccharolobus solfataricus DSM 1617 / Saccharolobus solfataricus JCM 11322 / Saccharolobus solfataricus P2: taw21 (Q97W08) (i.e. Sulfolobus solfataricus) [Urbonavicius 2016]
Natural substrates and products in Saccharolobus solfataricus ATCC 35092 / Saccharolobus solfataricus DSM 1617 / Saccharolobus solfataricus JCM 11322 / Saccharolobus solfataricus P2: S-adenosyl-L-methionine + 4-demethylwyosine -> S-adenosyl-L-homocysteine + isowyosine [Urbonavicius 2016]; S-adenosyl-L-methionine + 7-[(3S)-(3-amino-3-carboxypropyl)]-4-demethylwyosine37 in tRNAPhe -> S-adenosyl-L-homocysteine + 7-[(3S)-(3-amino-3-carboxypropyl)]wyosine37 in tRNAPhe [Urbonavicius 2016]
Substrates and products in Saccharolobus solfataricus ATCC 35092 / Saccharolobus solfataricus DSM 1617 / Saccharolobus solfataricus JCM 11322 / Saccharolobus solfataricus P2: Sulfolobus solfataricus SSO2439 protein exhibits a tRNAPhe:imG2, but not tRNAPhe:m1G (EC 2.1.1.228), methyltransferase activity. The enzyme SSO2439 shows incorporation of the [methyl-14C] group into bulk yeast tRNA isolated from Saccharomyces cerevisiae DELTAtyw2 (containing imG-14 in tRNAPhe), but not into that from the Salmonella enterica trmDELTA27 (containing G37) mutant [Urbonavicius 2016]; S-adenosyl-L-methionine + 4-demethylwyosine -> S-adenosyl-L-homocysteine + isowyosine (i.e. im-G14, activity of EC 2.1.1.282) [Urbonavicius 2016]

Protein in Pyrococcus abyssi Orsay: taw22 (Q9V2G1) [Urbonavicius 2016]

References:
[Noma 2006] Noma, A.; Kirino, Y.; Ikeuchi, Y.; Suzuki, T. Biosynthesis of wybutosine, a hyper-modified nucleoside in eukaryotic phenylalanine tRNA (2006), EMBO J., 25, 2142-2154.
[Urbonavicius 2016] Urbonavicius, J.; Rutkiene, R.; Lopato, A.; Tauraite, D.; Stankeviciute, J.; Aucynaite, A.; Kaliniene, L.; van Tilbeurgh, H.; Meskys, R. Evolution of tRNAPhe imG2 methyltransferases involved in the biosynthesis of wyosine derivatives in Archaea (2016), RNA, 22, 1871-1883 .
[Wang 2017] Wang, C.; Jia, Q.; Zeng, J.; Chen, R.; Xie, W. Structural insight into the methyltransfer mechanism of the bifunctional Trm5 (2017), Sci. Adv., 3, e1700195 .
[Wang 2016] Wang, C.; Jia, Q.; Chen, R.; Wei, Y.; Li, J.; Ma, J.; Xie, W. Crystal structures of the bifunctional tRNA methyltransferase Trm5a (2016), Sci. Rep., 6, 33553 .